DEF6: pathway-derived functional interactions
Reactome functional interaction network. Organism: Homo sapiens.

- DEF6 acts on [activation] RAC1, RHOA.
- DEF6 acts on [catalysis] RAC2.